A simplified model of some of the signaling pathways leading to LTD of the pf-PC synapse
Purkinje cell stripes and long-term depression at the parallel fiber-Purkinje cell synapse. Richard Hawkes. Front Syst Neurosci. 2014;8:41. PMC3975104, F2

A simplified model of some of the signaling pathways leading to LTD of the pf-PC synapse. Conjunctive glutamate (Glu) release at the granule cell (gc)/parallel fiber synapse on the Purkinje cell (PC) dendritic spine and the climbing fiber (from inferior olivary cells: ioc) synapses on the dendritic shaft activates the metabotropic glutamate receptor (mGluR1). Glutamate signaling across the synaptic cleft is modulated by excitatory amino acid transporters (EAAT). A signaling pathway via Gq proteins activates PLC. In turn, PLC signals via both the inositol triphosphate receptor (IP3R) and protein kinase C (PKC). The upshot is the internalization of synaptic AMPA receptors and consequent LTD. The overall process is also modulated by various other signals including: presynaptic nitric oxide release (NO); the binding of corticotropin-releasing factor (CRF) to its receptor (CRF-R1) and insulin-like growth factor (IGF)-1 binding to its receptor (IGF-1R), both of which signal via PLC; signaling via postsynaptic GABABR; and calcium influx through voltage-dependent calcium channels (VDCCs).

Text mining of the figure suggests these Homo sapiens genes: GC, PC, IGF1, IGF1R
